Organism: Shewanella frigidimarina (strain NCIMB 400)

Member: Bifunctional protein GlmU, gene glmU (Sfri_4043), UniProt Q07VU6, EC 2.7.7.23, 2.3.1.157
  alpha-D-glucosamine 1-phosphate + acetyl-CoA = N-acetyl-alpha-D-glucosamine 1-phosphate + CoA + H(+) [RHEA:13725]
  N-acetyl-alpha-D-glucosamine 1-phosphate + UTP + H(+) = UDP-N-acetyl-alpha-D-glucosamine + diphosphate [RHEA:13509]
  Cofactors: Mg(2+)
  Location: Cytoplasm
  Function: Catalyzes the last two sequential reactions in the de novo biosynthetic pathway for UDP-N-acetylglucosamine (UDP-GlcNAc). The C-terminal domain catalyzes the transfer of acetyl group from acetyl coenzyme A to glucosamine-1-phosphate (GlcN-1-P) to produce N-acetylglucosamine-1-phosphate (GlcNAc-1-P), which is converted into UDP-GlcNAc by the transfer of uridine 5-monophosphate (from uridine 5-triphosphate), a reaction catalyzed by the N-terminal domain.
  Evidence for the pathway: by sequence model
Member: Lipid-A-disaccharide synthase, gene lpxB (Sfri_1283), UniProt Q085C9, EC 2.4.1.182
  a lipid X + a UDP-2-N,3-O-bis[(3R)-3-hydroxyacyl]-alpha-D-glucosamine = a lipid A disaccharide + UDP + H(+) [RHEA:67828]
  Evidence for the pathway: by sequence model
Member: UDP-3-O-acylglucosamine N-acyltransferase, gene lpxD (Sfri_1280), UniProt Q085D2, EC 2.3.1.191
  a UDP-3-O-[(3R)-3-hydroxyacyl]-alpha-D-glucosamine + a (3R)-hydroxyacyl-[ACP] = a UDP-2-N,3-O-bis[(3R)-3-hydroxyacyl]-alpha-D-glucosamine + holo-[ACP] + H(+) [RHEA:53836]
  Function: Catalyzes the N-acylation of UDP-3-O-acylglucosamine using 3-hydroxyacyl-ACP as the acyl donor. Is involved in the biosynthesis of lipid A, a phosphorylated glycolipid that anchors the lipopolysaccharide to the outer membrane of the cell.
  Evidence for the pathway: by sequence model

Pathway: LPS lipid A biosynthesis (bacterial outer membrane biogenesis) in Shewanella frigidimarina (strain NCIMB 400).
